Il1r1 (MGI:MGI:96545)
Organism: Mus musculus
Type: Gene Ontology causal activity model

Annotated activities:
- Il1r1 has interleukin-1 binding; input PR:000045524 [PMID 23395675]
- Il1r1 has interleukin-1 receptor activity [PMID 23395675]
- Il1r1 acts causally upstream of or within positive regulation of neutrophil extravasation [PMID 23395675]
- Il1r1 acts causally upstream of or within positive regulation of interleukin-1-mediated signaling pathway [PMID 23395675]
- Il1r1 acts causally upstream of or within cytokine-mediated signaling pathway [PMID 11880380]
- Il1r1 acts causally upstream of or within regulation of inflammatory response [PMID 22297845]
- Il1r1 has protein binding; input Irak1 [PMID 15292196]
- Il1r1 has protein binding; input Irak4 [PMID 15292196]
Other statements:
- Il1r1 (located in external side of plasma membrane) [PMID 23034280]